hexitol fermentation to lactate, formate, ethanol and acetate

Organisms with evidence: Arabidopsis thaliana, Escherichia coli str. K-12 substr. MG1655, Homo sapiens, Synechocystis sp. PCC 6803, Streptococcus mutans, Eimeria tenella, Mycoplasmoides pneumoniae M129, Escherichia coli O157:H7, Thermotoga maritima, Saccharomyces cerevisiae, Lactococcus lactis, Methanocaldococcus jannaschii, Spinacia oleracea, Pyrococcus furiosus, Enterococcus faecalis, Lactobacillus delbrueckii subsp. bulgaricus, Methanothermobacter thermautotrophicus str. Delta H, Pyrococcus woesei, Pinus sylvestris, Solanum tuberosum, Ogataea angusta, Heyndrickxia coagulans, [Candida] boidinii, Zea mays, Synechococcus elongatus PCC 7942 = FACHB-805, Hevea brasiliensis, Lactiplantibacillus plantarum, Methylorubrum extorquens AM1, Thermoproteus tenax, Streptococcus sanguinis, Clostridium pasteurianum, Chlamydomonas reinhardtii, Clostridium acetobutylicum ATCC 824, Corynebacterium glutamicum ATCC 13032, Cupriavidus pinatubonensis JMP134, Lathyrus oleraceus, Nicotiana tabacum, Salmonella enterica subsp. enterica serovar Typhimurium str. LT2, Pseudomonas putida F1, Pseudomonas sp. CF600, Bilophila wadsworthia, Fructilactobacillus sanfranciscensis, Clostridium acetobutylicum, Paracoccus denitrificans, Roseovarius nubinhibens ISM, Clostridium kluyveri, Methanosarcina thermophila, Acetoanaerobium sticklandii, Bifidobacterium longum, Rattus norvegicus, Lacticaseibacillus casei, Klebsiella pneumoniae
Source: MetaCyc
The source copy stores no step order; order and directions below are inferred from shared metabolites.

Steps:
1. β-D-fructose 1,6-bisphosphate + H2O => β-D-fructofuranose 6-phosphate + phosphate (EC 3.1.3.11; F16BDEPHOS-RXN)
   enzyme: fructose-1,6-bisphosphatase [Arabidopsis thaliana], encoded by FINS1 (At1g43670); located in cytoplasm, nucleus
   enzyme: fructose-1,6-bisphosphatase [Escherichia coli], encoded by fbp (b4232); cofactors: Mg2+; activated by sulfate, citrate, phosphoenolpyruvate; inhibited by β-D-glucose 6-phosphate, β-D-fructose 2,6-bisphosphate (competitive), phosphoenolpyruvate, AMP (noncompetitive); located in cytosol
   enzyme: fructose-1,6-bisphosphatase [Homo sapiens], encoded by FBP1 (P09467), FBP2 (O00757)
   enzyme: fructose 1,6-bisphosphatase [Synechocystis sp. PCC 6803], encoded by slr2094; inhibited by AMP
   enzyme: fructose-1,6-bisphosphatase [Escherichia coli], encoded by glpX (b3925); cofactors: Mn2+; activated by phosphoenolpyruvate; inhibited by phosphate (competitive), ADP, Li+; located in cytosol
   enzyme: fructose 1,6-bisphosphatase [Arabidopsis thaliana], encoded by HCEF1 (At3g54050); located in chloroplast stroma, chloroplast
   enzyme: fructose-1,6-biphosphate phosphatase [Escherichia coli], encoded by phoA (b0383); located in periplasm (sensu Gram-negative Bacteria)
   enzyme: fructose 1,6-bisphosphatase [Escherichia coli], encoded by ybhA (b0766); cofactors: Mg2+; located in cytosol
   enzyme: fructose-1,6-bisphosphatase [Escherichia coli], encoded by yggF (b2930); cofactors: Mn2+; activated by L-dithiothreitol; inhibited by phosphate, Li+, potassium chloride, ATP; located in cytosol
   enzyme: fructose 1,6-bisphosphatase [Synechocystis sp. PCC 6803], encoded by fbp (slr0952)
   follows step 3
2. D-mannitol 1-phosphate + NAD+ <=> H+ + β-D-fructofuranose 6-phosphate + NADH (EC 1.1.1.17; MANNPDEHYDROG-RXN)
   enzyme: mannitol-1-phosphate 5-dehydrogenase [Streptococcus mutans], encoded by mtlD (SMU_1182); inhibited by ATP (allosteric), β-D-fructofuranose 6-phosphate
   enzyme: mannitol-1-phosphate 5-dehydrogenase [Escherichia coli], encoded by mtlD (b3600); located in cytosol
   enzyme: mannitol-1-phosphate 5-dehydrogenase [Eimeria tenella], encoded by M1PDH (O96437); inhibited by nitrophenide (irreversible)
   enzyme: mannitol-1-phosphate 5-dehydrogenase [Mycoplasma pneumoniae], encoded by mtlD (MPN_652)
3. ATP + β-D-fructofuranose 6-phosphate => H+ + ADP + β-D-fructose 1,6-bisphosphate (EC 2.7.1.11; 6PFRUCTPHOS-RXN)
   enzyme: 6-phosphofructose kinase [Escherichia coli], encoded by pfkA (Z5460)
   enzyme: 6-phosphofructokinase, gene not recorded (protein cytosolic 6-phosphofructokinase); inhibited by ATP
   enzyme: 6-phosphofructokinase [Homo sapiens], encoded by PFKP (Q01813), PFKM (P08237), PFKL (P17858); located in cytosol
   enzyme: 6-phosphofructokinase, gene not recorded (protein 6-phosphofructokinase subunit); activated by citrate (allosteric), β-D-fructofuranose 6-phosphate (allosteric); inhibited by 3-phospho-D-glycerate, phosphoenolpyruvate, 2-phospho-D-glycerate, ATP, ADP (competitive), sodium sulfate, ADP (uncompetitive)
   enzyme: phosphofructokinase [Thermotoga maritima], encoded by pfkA (TM_0209)
   enzyme: 6-phosphofructokinase, gene not recorded (protein plastidic 6-phosphofructokinase); activated by phosphate; inhibited by 2-phospho-D-glycerate, 2-phosphoglycolate, phosphoenolpyruvate, 3-phospho-D-glyceroyl phosphate, ADP
   enzyme: 6-phosphofructokinase [Mycoplasma pneumoniae], encoded by pfkA (MPN_302)
   enzyme: 6-phosphofructokinase [Escherichia coli], encoded by pfkA (b3916); cofactors: Mg2+; activated by GDP (allosteric), β-D-fructofuranose 6-phosphate, ADP (allosteric); inhibited by phosphoenolpyruvate (allosteric); located in cytosol
   enzyme: 6-phosphofructokinase, gene not recorded (protein cytosolic 6-phosphofructokinase); inhibited by 3-phospho-D-glyceroyl phosphate, 2-phosphoglycolate, ADP, phosphoenolpyruvate
   enzyme: phosphofructokinase [Saccharomyces cerevisiae], encoded by PFK1 (YGR240C) + PFK2 (YMR205C); located in cytosol, mitochondrial outer membrane, mitochondrion, cytoplasm
   enzyme: 6-phosphofructokinase [Escherichia coli], encoded by pfkB (b1723); cofactors: Mg2+; activated by PTSH-MONOMER (allosteric); inhibited by β-D-fructose 1,6-bisphosphate (competitive), phosphate, ATP (allosteric), K+; located in cytosol
   enzyme: 6-phosphofructokinase, gene not recorded (protein chloroplastic 6-phosphofructokinase); inhibited by ATP, 2-phosphoglycolate, 3-phospho-D-glycerate, 2-phospho-D-glycerate, phosphoenolpyruvate
   enzyme: 6-phosphofructokinase [Lactococcus lactis], encoded by pfkA (P0DOB6)
   follows step 1
4. β-D-fructose 1,6-bisphosphate <=> glycerone phosphate + D-glyceraldehyde 3-phosphate (EC 4.1.2.13; F16ALDOLASE-RXN)
   enzyme: fructose-1,6-bisphosphate aldolase, gene not recorded (protein cytosolic fructose-bisphosphate aldolase)
   enzyme: D-fructose-1,6-bisphosphate D-glyceraldehyde-3-phosphate-lyase (glycerone-phosphate-forming) [Methanocaldococcus jannaschii], encoded by MJ1585
   enzyme: fructose-1,6-bisphosphate aldolase, gene not recorded (protein fructose-1,6-bisphosphate aldolase subunit); inhibited by D-ribose 5-phosphate (competitive), AMP (competitive), ADP (competitive), ATP
   enzyme: fructose bisphosphate aldolase, gene not recorded (protein fructose bisphosphate aldolase subunit); inhibited by EDTA
   enzyme: fructose-bisphosphate aldolase [Homo sapiens], encoded by ALDOC (P09972), ALDOA (P04075)
   enzyme: fructose-1,6-bisphosphate aldolase [Spinacia oleracea], encoded by FBA2 (P16096); located in chloroplast
   enzyme: fructose-1,6-bisphosphate aldolase, gene not recorded; activated by D-ribose 5-phosphate; inhibited by L-dehydro-ascorbate, phosphoenolpyruvate, D-gluconate 6-phosphate
   enzyme: fructose-bisphosphate aldolase, gene not recorded
   enzyme: fructose bisphosphate aldolase [Escherichia coli], encoded by fbaA (b2925); cofactors: Zn2+; activated by ammonium, K+; inhibited by Ni2+, EDTA; located in cell wall (sensu Gram-negative Bacteria), inner membrane (sensu Gram-negative Bacteria), cytosol
   enzyme: fructose-1,6-bisphosphate aldolase [Methanocaldococcus jannaschii], encoded by aroA' (MJ0400)
   enzyme: fructose-bisphosphate aldolase, gene not recorded; cofactors: Zn2+
   enzyme: fructose-1,6-bisphosphate aldolase [Spinacia oleracea], encoded by FBA1 (P29356); located in cytosol
   enzyme: fructose-bisphosphate aldolase [Escherichia coli], encoded by fbaB (b2097); activated by citrate; inhibited by borohydride (irreversible); located in cytosol
   enzyme: fructose-1,6-bisphosphate aldolase [Pyrococcus furiosus], encoded by fba (PF1956); activated by citrate
   enzyme: D-fructose 1,6-bisphosphate aldolase, gene not recorded (protein fructose-1,6-biphosphate aldolase); inhibited by glycerone phosphate (competitive)
   enzyme: fructose-bisphosphate aldolase [Mycoplasma pneumoniae], encoded by fba (MPN_025)
   enzyme: fructose-bisphosphate aldolase [Homo sapiens], encoded by ALDOB (P05062); located in cytoplasm
   enzyme: fructose-bisphosphate aldolase [Enterococcus faecalis], encoded by fba
   enzyme: fructose-bisphosphate aldolase [Synechocystis sp. PCC 6803], encoded by fbaA (sll0018), fbaB (slr0943)
5. glycerone phosphate <=> D-glyceraldehyde 3-phosphate (EC 5.3.1.1; TRIOSEPISOMERIZATION-RXN)
   enzyme: triosephosphate isomerase [Lactococcus lactis], encoded by tpiA (LL1134)
   enzyme: D-glyceraldehyde-3-phosphate aldose-ketose-isomerase [Methanocaldococcus jannaschii], encoded by tpiA (MJ1528)
   enzyme: triosephosphate isomerase [Lactobacillus delbrueckii], encoded by tpiA (O32757)
   enzyme: triose phosphate isomerase, gene not recorded (protein cytosolic triose phosphate isomerase); inhibited by β-D-fructose 1,6-bisphosphate, 2-phosphoglycolate, succinate, ATP, citrate, 2-phospho-D-glycerate (competitive), 2,3-diphospho-D-glycerate (competitive), β-D-glucose 6-phosphate, β-D-fructofuranose 6-phosphate, 3-phospho-D-glycerate (competitive), α-D-glucopyranose 1-phosphate, phosphoenolpyruvate (competitive), chloroacetol-phosphate (irreversible)
   enzyme: triosephosphate isomerase [Methanothermobacter thermautotrophicus], encoded by tpiA (MTH_1041)
   enzyme: triosephosphate isomerase [Thermotoga maritima], encoded by pgk (TM_0689); located in cytosol
   enzyme: triosephosphate isomerase [Synechocystis sp. PCC 6803], encoded by tpiA (Q95554)
   enzyme: triosephosphate isomerase [Homo sapiens], encoded by TPI1 (P60174)
   enzyme: triose phosphate isomerase [Pyrococcus woesei], encoded by tpiA (P62003)
   enzyme: triosephosphate isomerase [Mycoplasma pneumoniae], encoded by tpiA (MPN_629)
   enzyme: triosephosphate isomerase, gene not recorded (protein cytosolic triosephosphate isomerase); inhibited by iodoacetate, arsenate (competitive), 2-phosphoglycolate (competitive), copper sulfate, p-hydroxymercuribenzoate
   enzyme: triose-phosphate isomerase [Arabidopsis thaliana], encoded by CTIMC (At3g55440); inhibited by glutathione disulfide
   enzyme: triosephosphate isomerase, gene not recorded (protein plastidic triosephosphate isomerase); inhibited by p-hydroxymercuribenzoate, copper sulfate, iodoacetate, arsenate (competitive), 2-phospho-D-glycerate (competitive)
   enzyme: triose-phosphate isomerase [Escherichia coli], encoded by tpiA (b3919); inhibited by 2-phosphoglycolate (competitive); located in cytosol
6. D-glyceraldehyde 3-phosphate + phosphate + NAD+ <=> H+ + 3-phospho-D-glyceroyl phosphate + NADH (EC 1.2.1.12; GAPOXNPHOSPHN-RXN)
   enzyme: glyceraldehyde-3-phosphate dehydrogenase [Thermotoga maritima], encoded by gap (TM_0688); inhibited by L-glyceraldehyde 3-phosphate (allosteric), arsenate (allosteric), D-glyceraldehyde 3-phosphate (allosteric); located in cytosol
   enzyme: NAD-dependent glyceraldehyde-3-phosphate dehydrogenase [Pinus sylvestris], encoded by GapCp1 (O65876); located in chloroplast
   enzyme: glyceraldehyde-3-phosphate dehydrogenase [Mycoplasma pneumoniae], encoded by gapA (MPN_430); located in cytosol
   enzyme: glyceraldehyde 3-phosphate dehydrogenase [Arabidopsis thaliana], encoded by GapA-1 (At3g26650)
   enzyme: NAD+-dependent glyceraldehyde-3-phosphate dehydrogenase [Streptococcus mutans], encoded by gapC (Q8DVV3); inhibited by NADH (competitive), β-D-fructose 1,6-bisphosphate (competitive), cyclic-AMP (competitive), AMP (competitive), ADP (competitive), ATP (competitive), phosphoenolpyruvate (noncompetitive)
   enzyme: glyceraldehyde 3-phosphate dehydrogenase [Solanum tuberosum], encoded by GAPC (Q8LK04)
   enzyme: glyceraldehyde-3-phosphate dehydrogenase, gene not recorded (protein GAP)
   enzyme: glyceraldehyde-3-phosphate dehydrogenase [Lactobacillus delbrueckii], encoded by gap (O32755)
   enzyme: glyceraldehyde-3-phosphate dehydrogenase [Escherichia coli], encoded by gapA (b1779); activated by arsenate; inhibited by iodoacetate; located in cytosol
   enzyme: glyceraldehyde 3-phosphate dehydrogenase, gene not recorded (protein glyceraldehyde 3-phosphate dehydrogenase subunit); inhibited by Cu2+, Hg2+, p-chloromercuribenzoate, iodoacetamide
   enzyme: glyceraldehyde-3-phosphate dehydrogenase [Ogataea angusta], encoded by GPD (HPODL_04957)
   enzyme: glyceraldehyde-3-phosphate dehydrogenase [Homo sapiens], encoded by GAPDHS (HSD-35)
   enzyme: NAD-dependent glyceraldehyde-3-phosphate dehydrogenase, gene not recorded; inhibited by NADH (competitive), 2,3-diphospho-D-glycerate (competitive)
   enzyme: glyceraldehyde-3-phosphate dehydrogenase [Homo sapiens], encoded by GAPDH (CDABP0047); located in cytoplasm
   enzyme: glyceraldehyde-3-phosphate dehydrogenase [Bacillus coagulans], encoded by gap
   follows step 4
7. 3-phospho-D-glyceroyl phosphate + ADP <=> 3-phospho-D-glycerate + ATP (EC 2.7.2.3; PHOSGLYPHOS-RXN)
   enzyme: phosphoglycerate kinase [Homo sapiens], encoded by PGK2 (P07205); located in cytosol
   enzyme: phosphoglycerate kinase [Escherichia coli], encoded by pgk (b2926); cofactors: Mg2+; located in cytosol
   enzyme: phosphoglycerate kinase [Candida boidinii], encoded by PGK (Q5KTR2)
   enzyme: phosphoglycerate kinase [Thermotoga maritima], encoded by pgk (TM_0689); located in cytosol
   enzyme: 3-phosphoglycerate kinase, gene not recorded (protein cytosolic 3-phosphoglycerate kinase); inhibited by ATP
   enzyme: phosphoglycerate kinase [Mycoplasma pneumoniae], encoded by pgk (MPN_429); located in cytosol
   enzyme: phosphoglycerate kinase [Homo sapiens], encoded by PGK1 (MIG10)
   enzyme: 3-phosphoglycerate kinase [Spinacia oleracea], encoded by PGK1 (P29409); inhibited by ATP; located in chloroplast
   enzyme: phosphoglycerate kinase [Lactobacillus delbrueckii], encoded by pgk (O32756)
   enzyme: phosphoglycerate kinase [Synechocystis sp. PCC 6803], encoded by pgk; located in cytosol
8. 3-phospho-D-glycerate <=> 2-phospho-D-glycerate (EC 5.4.2.12; 3PGAREARR-RXN)
   enzyme: 2,3-bisphosphoglycerate-independent phosphoglycerate mutase [Escherichia coli], encoded by gpmM (b3612); cofactors: Mn2+; located in cytosol
   enzyme: 2,3-bisphosphoglycerate-independent phosphoglycerate mutase [Mycoplasma pneumoniae], encoded by pgmI (MPN_628)
   enzyme: phosphoglycerate mutase [Methanothermobacter thermautotrophicus], encoded by apgM1 (MTH_1591), apgM2 (MTH_418)
   enzyme: 2,3-bisphosphoglycerate-independent phosphoglycerate mutase [Methanocaldococcus jannaschii], encoded by apgM1 (MJ1612); activated by Mg2+ (allosteric)
   enzyme: 2,3-bisphosphoglycerate-dependent phosphoglycerate mutase [Zea mays], encoded by PGAM-i (P30792); located in cytosol
   enzyme: phosphoglycerate mutase [Synechococcus elongatus], encoded by pgam1 (Q31R02)
   enzyme: 2,3-bisphosphoglycerate-independent phosphoglycerate mutase [Pyrococcus furiosus], encoded by pgm
9. 3-phospho-D-glycerate <=> 2-phospho-D-glycerate (EC 5.4.2.11; RXN-15513)
   enzyme: 2,3-bisphosphoglycerate-dependent phosphoglycerate mutase [Saccharomyces cerevisiae], encoded by GPM1 (YKL152C); cofactors: 2,3-diphospho-D-glycerate
   enzyme: 2,3-bisphosphoglycerate-dependent phosphoglycerate mutase [Homo sapiens], encoded by BPGM (P07738), PGAM2 (P15259); cofactors: 2,3-diphospho-D-glycerate
   enzyme: 2,3-bisphosphoglycerate-dependent phosphoglycerate mutase [Homo sapiens], encoded by PGAM1 (CDABP0006); cofactors: 2,3-diphospho-D-glycerate; located in cytosol
   enzyme: phosphoglycerate mutase [Escherichia coli], encoded by gpmA (b0755); cofactors: 2,3-diphospho-D-glycerate; inhibited by vanadate, phosphate, K+; located in cytosol
   enzyme: 2,3-bisphosphoglycerate-dependent phosphoglycerate mutase [Thermotoga maritima], encoded by apgM (TM_1774); cofactors: 2,3-diphospho-D-glycerate
   follows step 7
10. 2-phospho-D-glycerate <=> phosphoenolpyruvate + H2O (EC 4.2.1.11; 2PGADEHYDRAT-RXN)
   enzyme: phosphoglycerate enolase [Homo sapiens], encoded by ENO2 (P09104), ENO3 (P13929), ENO1 (P06733); located in cytosol
   enzyme: enolase [Pyrococcus furiosus], encoded by eno (PF0215); cofactors: Mn2+, Mg2+; inhibited by citrate (competitive), D-threo-isocitrate
   enzyme: enolase [Saccharomyces cerevisiae], encoded by ENO2 (YHR174W)
   enzyme: enolase, gene not recorded (protein cytosolic enolase); activated by Mg2+; inhibited by diphosphate (competitive), Ni2+ (competitive), 2-phosphoglycolate (competitive), fluoride, Ca2+ (noncompetitive)
   enzyme: enolase, gene not recorded (protein Eno); cofactors: Mg2+; inhibited by phosphate (competitive), fluoride (competitive)
   enzyme: enolase [Hevea brasiliensis], encoded by ENO1 (Q9LEJ0)
   enzyme: enolase [Synechococcus elongatus], encoded by eno (Synpcc7942_0639)
   enzyme: enolase, gene not recorded
   enzyme: phosphopyruvate hydratase [Methanothermobacter thermautotrophicus], encoded by eno (MTH_43)
   enzyme: enolase [Escherichia coli], encoded by eno (b2779); cofactors: Mg2+; inhibited by fluoride; located in cytosol, extracellular space, cytoskeleton
   enzyme: enolase [Streptococcus mutans], encoded by eno (SMU_1247); activated by Mg2+ (allosteric); inhibited by fluoride (competitive), fluoride (noncompetitive), acidulated phosphate fluoride (competitive)
   enzyme: enolase [Mycoplasma pneumoniae], encoded by eno (MPN_606)
   enzyme: enolase [Lactobacillus plantarum], encoded by eno (Q5NJY7)
   enzyme: enolase [Arabidopsis thaliana], encoded by LOC2 (At2g36530); located in cytoplasm
   enzyme: enolase, gene not recorded (protein plastidic enolase); activated by Mg2+; inhibited by Ca2+ (competitive), 2-phosphoglycolate (competitive), diphosphate (competitive), fluoride, Ni2+ (competitive)
   enzyme: enolase [Thermotoga maritima], encoded by eno; located in cytosol
   enzyme: enolase [Methylobacterium extorquens], encoded by eno
   follows step 8
11. H+ + phosphoenolpyruvate + ADP => pyruvate + ATP (EC 2.7.1.40; PEPDEPHOS-RXN)
   enzyme: pyruvate kinase, gene not recorded (protein pyruvate kinase α subunit + pyruvate kinase β subunit); cofactors: K+, Mg2+; activated by D-gluconate 6-phosphate (allosteric); inhibited by oxalate, 2-oxoglutarate, citrate
   enzyme: pyruvate kinase, gene not recorded (protein pyruvate kinase subunit); activated by Co2+ (allosteric), Mn2+ (allosteric), Mg2+ (allosteric), phosphoenolpyruvate (allosteric)
   enzyme: pyruvate kinase, gene not recorded (protein pyruvate kinase subunit); cofactors: K+, Mg2+; inhibited by β-D-fructose 1,6-bisphosphate, L-glutamate (allosteric), ATP (allosteric)
   enzyme: pyruvate kinase [Escherichia coli], encoded by pykF (b1676); cofactors: K+, Mg2+; activated by Ca2+, β-D-fructose 1,6-bisphosphate (allosteric), PTSH-MONOMER (allosteric); inhibited by ATP, Ca2+, GTP, succinyl-CoA; located in cytosol
   enzyme: pyruvate kinase [Synechococcus elongatus], encoded by pyk (Q31S39)
   enzyme: pyruvate kinase, gene not recorded (protein pyruvate kinase subunit); activated by Mg2+ (allosteric), Mn2+ (allosteric), β-D-fructose 1,6-bisphosphate (allosteric), ammonium (allosteric), K+ (allosteric); inhibited by phosphate (allosteric)
   enzyme: pyruvate kinase [Lactococcus lactis], encoded by pyk (LL1332); cofactors: Mg2+; activated by β-D-fructose 1,6-bisphosphate (allosteric)
   enzyme: pyruvate kinase [Homo sapiens], encoded by PKLR (P30613)
   enzyme: pyruvate kinase, gene not recorded; cofactors: K+, Mg2+; activated by L-aspartate (allosteric); inhibited by L-glutamate (allosteric), rutin, oxalate, quercetin
   enzyme: pyruvate kinase [Escherichia coli], encoded by pykA (b1854); cofactors: K+, Mg2+; activated by D-ribose 5-phosphate, AMP (allosteric), D-glucose 6-phosphate; inhibited by phosphate (noncompetitive); located in cytosol
   enzyme: pyruvate kinase [Thermotoga maritima], encoded by pyk (TM_0208)
   enzyme: pyruvate kinase, gene not recorded (protein pyruvate kinase subunit); cofactors: K+, Mg2+; activated by L-aspartate, CMP (allosteric), GMP, AMP, phosphate, L-tryptophan, GDP, 3-phospho-D-glycerate, UDP (allosteric); inhibited by oxalate (competitive), ATP (competitive), fumarate, ATP (noncompetitive), oxalate (noncompetitive), Ni2+, Ca2+, citrate
   enzyme: pyruvate kinase [Homo sapiens], encoded by PKM2 (P14618); located in cytosol
   enzyme: pyruvate kinase, gene not recorded
   enzyme: pyruvate kinase, gene not recorded; cofactors: Mn2+, Mg2+; activated by glucose-1,6-bisphosphate, β-D-fructose 1,6-bisphosphate, cyclic-AMP; inhibited by ADP, ATP, L-alanine (allosteric), Ca2+
   enzyme: pyruvate kinase [Thermoproteus tenax], encoded by pyk
   enzyme: pyruvate kinase [Pyrococcus furiosus], encoded by PF1188
   enzyme: pyruvate kinase [Streptococcus sanguinis], encoded by pykF
12. 2 H+ + phosphate + phosphoenolpyruvate + AMP <=> H2O + pyruvate + ATP (EC 2.7.9.2; PEPSYNTH-RXN)
   enzyme: phosphoenolpyruvate synthetase [Escherichia coli], encoded by ppsA (b1702); cofactors: Mg2+; inhibited by 2-oxoglutarate, oxalate, fluoride, phosphoenolpyruvate, oxaloacetate, AMP, ADP, p-hydroxymercuribenzoate; located in cytosol
   enzyme: phosphoenolpyruvate synthetase [Pyrococcus furiosus], encoded by ppsA (PF0043); cofactors: Ca2+
   enzyme: pyruvate, water dikinase, gene not recorded (protein pyruvate, water dikinase monomer)
   follows step 10
13. pyruvate + coenzyme A <=> formate + acetyl-CoA (EC 2.3.1.54; PYRUVFORMLY-RXN)
   enzyme: pyruvate formate lyase, gene not recorded; activated by pyruvate formate lyase activating enzyme
   enzyme: pyruvate formate-lyase [Streptococcus mutans], encoded by pfl (SMU_402); inhibited by glycerone phosphate, D-glyceraldehyde 3-phosphate
   enzyme: pyruvate formate-lyase, gene not recorded (protein activated 2-ketobutyrate formate-lyase / pyruvate formate-lyase 4)
   enzyme: pyruvate formate-lyase [Escherichia coli], encoded by pflB (b0903); inhibited by phosphinate (irreversible), methacrylate (irreversible), oxygen (irreversible); located in cytosol
   enzyme: pyruvate formate-lyase [Clostridium pasteurianum], encoded by pfl (Q46266)
   enzyme: pyruvate formate-lyase [Escherichia coli], encoded by tdcE
   enzyme: pyruvate formate-lyase [Chlamydomonas reinhardtii], encoded by PFL1 (A8HMX2); located in mitochondrion, chloroplast
   follows step 11
14. ethanol + NAD+ <=> acetaldehyde + NADH + H+ (EC 1.1.1.1; ALCOHOL-DEHYDROG-RXN)
   enzyme: alcohol dehydrogenase, gene not recorded
   enzyme: alcohol dehydrogenase [Clostridium acetobutylicum], encoded by adhE (CA_P0162)
   enzyme: ethanol dehydrogenase [Corynebacterium glutamicum], encoded by fadH (Q8NTI8); activated by Zn2+; inhibited by EDTA
   enzyme: alcohol dehydrogenase [Saccharomyces cerevisiae], encoded by ADH5 (YBR145W)
   enzyme: alcohol dehydrogenase [Zea mays], encoded by ADH1 (P00333)
   enzyme: alcohol dehydrogenase [Chlamydomonas reinhardtii], encoded by ADH1 (A8JI07); located in chloroplast
   enzyme: ethanol dehydrogenase [Saccharomyces cerevisiae], encoded by ADH1 (YOL086C), ADH3 (YMR083W), ADH2 (YMR303C)
   enzyme: ethanol:NAD+ oxidoreductase [Homo sapiens], encoded by ADH1B (P00325); inhibited by N-isopropylformamide, a sulfoxide, 4-methylpyrazole
   enzyme: ethanol dehydrogenase, gene not recorded
   enzyme: ethanol dehydrogenase [Ralstonia eutropha], encoded by furX (Q46UZ9)
   enzyme: NAD-dependent alcohol dehydrogenase [Streptococcus mutans], encoded by adhE (P72480)
   enzyme: ethanol dehydrogenase [Escherichia coli], encoded by adhE (b1241); cofactors: Fe2+; activated by 3-pyridinecarboxaldehyde adenine dinucleotide, NAD+, a thiol; inhibited by AMP, ADP-D-ribose, AMP (competitive), guaiacol, benzaldehyde (competitive); located in cytosol
   enzyme: alcohol dehydrogenase [Solanum tuberosum], encoded by ADH1 (P14673)
   enzyme: ethanol dehydrogenase [Escherichia coli], encoded by adhP (b1478); inhibited by 4-methylpyrazole (noncompetitive), pyrazole (noncompetitive); located in cytosol
   enzyme: alcohol dehydrogenase, gene not recorded; inhibited by pyrazole
   enzyme: alcohol dehydrogenase [Pisum sativum], encoded by adh (P12886)
   enzyme: alcohol dehydrogenase [Nicotiana tabacum], encoded by ADH2 (Q6IVK8)
   enzyme: alcohol dehydrogenase [Salmonella enterica], encoded by eutG
15. acetaldehyde + coenzyme A + NAD+ <=> acetyl-CoA + NADH + H+ (EC 1.2.1.10; ACETALD-DEHYDROG-RXN)
   enzyme: acylating aldehyde dehydrogenase [Pseudomonas putida], encoded by todI (Q51949)
   enzyme: acetaldehyde dehydrogenase [Clostridium acetobutylicum], encoded by adhE (CA_P0162)
   enzyme: acetaldehyde dehydrogenase [Escherichia coli], encoded by adhE (b1241); cofactors: Fe2+; activated by a thiol, 3-pyridinecarboxaldehyde adenine dinucleotide, NAD+; inhibited by AMP (competitive), guaiacol, ADP-D-ribose, benzaldehyde (competitive), AMP; located in cytosol
   enzyme: acetaldehyde dehydrogenase (acetylating) [Salmonella enterica], encoded by eutE (STM2463)
   enzyme: acetaldehyde dehydrogenase (acetylating) [Escherichia coli], encoded by mhpF (b0351); inhibited by acetaldehyde (competitive); located in cytosol
   enzyme: acetaldehyde dehydrogenase [Chlamydomonas reinhardtii], encoded by ADH1 (A8JI07); located in chloroplast
   enzyme: acetaldehyde dehydrogenase [Escherichia coli], encoded by eutE (b2455); located in cytosol
   enzyme: acetaldehyde dehydrogenase, gene not recorded
   enzyme: aldehyde dehydrogenase, gene not recorded
   enzyme: acetaldehyde dehydrogenase (acylating) [Pseudomonas sp. CF600], encoded by dmpF (Q52060)
   enzyme: acetaldehyde dehydrogenase (acetylating) [Bilophila wadsworthia], encoded by adhE (HMPREF0179_00640)
   enzyme: acetaldehyde dehydrogenase [Pseudomonas putida], encoded by cmtH
16. phosphate + acetyl-CoA <=> acetyl phosphate + coenzyme A (EC 2.3.1.8; PHOSACETYLTRANS-RXN)
   enzyme: phosphotransacetylase [Lactobacillus sanfranciscensis], encoded by pta (Q9F1X6)
   enzyme: phosphotransacetylase [Clostridium acetobutylicum], encoded by pta (CA_C1742); activated by K+, ammonium; inhibited by Na+
   enzyme: phosphate acetyltransferase [Escherichia coli], encoded by pta (b2297); activated by phosphoenolpyruvate, pyruvate; inhibited by NADH (noncompetitive), pyruvate, NADPH (noncompetitive), phosphoenolpyruvate, ATP (noncompetitive), ADP (noncompetitive); located in cytosol
   enzyme: phosphotransacetylase, gene not recorded; cofactors: K+; inhibited by phosphate, Na+, sulfate, arsenate
   enzyme: phosphate acetyltransferase [Mycoplasma pneumoniae], encoded by pta (MPN_428); located in cytosol
   enzyme: phosphotransacetylase, gene not recorded
   enzyme: phosphate acetyltransferase [Paracoccus denitrificans], encoded by pta (P39197)
   enzyme: phosphate acetyltransferase, gene not recorded
   enzyme: phosphate acetyltransferase [Roseovarius nubinhibens], encoded by pta (A3SR26)
   enzyme: phosphate acetyltransferase [Escherichia coli], encoded by eutD (b2458); activated by pyruvate; located in cytosol
   enzyme: phosphate acetyltransferase [Chlamydomonas reinhardtii], encoded by PAT2 (A8IZZ9); located in chloroplast
   enzyme: phosphate acetyltransferase [Thermotoga maritima], encoded by pta (TM_1130); activated by Mg2+, ammonium chloride; inhibited by ammonium sulfate; located in cytosol
   enzyme: phosphate acetyltransferase [Salmonella enterica], encoded by pduL (STM2047)
   enzyme: phosphate acetyltransferase [Clostridium kluyveri], encoded by pta (A5N801)
   enzyme: phosphate acetyltransferase [Methanosarcina thermophila], encoded by pta; located in plasma membrane
   follows step 13
17. ADP + acetyl phosphate <=> ATP + acetate (EC 2.7.2.15, 2.7.2.1; ACETATEKIN-RXN)
   enzyme: acetate kinase [Salmonella enterica], encoded by eutP (STM2469), eutQ (STM2468)
   enzyme: acetate kinase, gene not recorded
   enzyme: acetate kinase [[Clostridium] sticklandii], encoded by ackA (E3PRH0)
   enzyme: acetate kinase [Escherichia coli], encoded by purT (b1849); located in cytosol
   enzyme: acetate kinase [Thermotoga maritima], encoded by ackA (TM_0274); cofactors: Mn2+; located in cytosol
   enzyme: acetate kinase [Clostridium acetobutylicum], encoded by ackA (CA_C1743); cofactors: Mn2+; inhibited by p-hydroxymercuribenzoate, Hg2+
   enzyme: acetate kinase, gene not recorded (protein Ack); cofactors: Mg2+; inhibited by phenylglyoxal, diethylpyrocarbonate
   enzyme: acetate kinase, gene not recorded; activated by Mg2+ (allosteric)
   enzyme: acetate kinase [Escherichia coli], encoded by ackA (b2296); cofactors: Mg2+; inhibited by p-chloromercuribenzoate; located in cytosol
   enzyme: acetate kinase [Chlamydomonas reinhardtii], encoded by ACK1 (A8J000); located in chloroplast
   enzyme: acetate kinase [Clostridium kluyveri], encoded by ackA (CKL_1391)
   enzyme: acetate kinase [Mycoplasma pneumoniae], encoded by ackA (MPN_533); located in cytosol
   enzyme: acetate kinase [Methanosarcina thermophila], encoded by ack
18. pyruvate + NADH + H+ <=> (S)-lactate + NAD+ (EC 1.1.1.27; L-LACTATE-DEHYDROGENASE-RXN)
   enzyme: L-lactate dehydrogenase [Bifidobacterium longum], encoded by ldh2 (BLLJ_1290); activated by β-D-fructose 1,6-bisphosphate (allosteric)
   enzyme: lactate dehydrogenase [Rattus norvegicus], encoded by Ldha (P04642)
   enzyme: L-lactate dehydrogenase, gene not recorded; activated by glycerol 2-phosphate, 3-phospho-D-glycerate; inhibited by ADP, UTP, NAD+, GTP, oxalate, ATP, phosphoenolpyruvate
   enzyme: L-lactate dehydrogenase [Mycoplasma pneumoniae], encoded by ldh (MPN_674)
   enzyme: L-lactate dehydrogenase [Streptococcus mutans], encoded by ldh (SMU_1115); activated by β-D-fructose 1,6-bisphosphate (allosteric); inhibited by oxamate (competitive)
   enzyme: L-lactate dehydrogenase [Lactobacillus casei], encoded by ldh (P00343); cofactors: NAD+; activated by β-D-fructose 1,6-bisphosphate (allosteric); inhibited by ADP, D-gluconate 6-phosphate, glycerone phosphate, ATP
   enzyme: L-lactate dehydrogenase, gene not recorded (protein Ldh); activated by β-D-fructose 1,6-bisphosphate; inhibited by Mn2+, Co2+, Zn2+, Cd2+
   enzyme: L-lactate dehydrogenase [Thermotoga maritima], encoded by ldh
   follows step 11, 12
19. D-sorbitol 6-phosphate + NAD+ <=> keto-D-fructose 6-phosphate + NADH + H+ (EC 1.1.1.140; SORB6PDEHYDROG-RXN)
   enzyme: sorbitol-6-phosphate 2-dehydrogenase, gene not recorded
   enzyme: sorbitol-6-phosphate 2-dehydrogenase [Escherichia coli], encoded by srlD (b2705); inhibited by N-ethylmaleimide, D-mannopyranose 6-phosphate, 5-phospho-D-arabinonate, 5-phospho-D-arabinonohydroxamate, diethylpyrocarbonate; located in cytosol
   enzyme: sorbitol-6-phosphate 2-dehydrogenase [Streptococcus mutans], encoded by srlD (Q9X671)
   enzyme: sorbitol-6-phosphate 2-dehydrogenase [Klebsiella pneumoniae], encoded by sorD; located in cytosol

Genes (105): FINS1, fbp, FBP1, slr2094, FBP2, glpX, HCEF1, phoA, ybhA, yggF, mtlD, M1PDH, pfkA, PFKP, PFKM, PFK1, PFK2, pfkB, PFKL, MJ1585, ALDOC, FBA2, ALDOA, fbaA, aroA', FBA1, fbaB, fba, ALDOB, tpiA, pgk, TPI1, CTIMC, gap, GapCp1, gapA, GapA-1, gapC, GAPC, GPD, GAPDHS, GAPDH, PGK2, PGK, PGK1, gpmM, pgmI, apgM1, PGAM-i, apgM2, pgam1, pgm, GPM1, BPGM, PGAM1, gpmA, apgM, PGAM2, ENO2, eno, ENO1, ENO3, LOC2, pykF, pyk, PKLR, pykA, PKM2, PF1188, ppsA, pfl, pflB, tdcE, PFL1, adhE, fadH, ADH5, ADH1, ADH1B, ADH3, furX, adhP, adh, ADH2, eutG, todI, eutE, mhpF, dmpF, cmtH, pta, eutD, PAT2, pduL, eutP, ackA, purT, ACK1, eutQ, ack, ldh2, Ldha, ldh, srlD, sorD

Identifier: P461-PWY
Synonyms: sorbitol metabolism; sorbitol fermentation; mannitol fermentation; sugar alcohol fermentation; hexitol fermentation to lactic acid, formic acid, ethanol and acetic acid
Pathway class: Fermentation to Acetate; Fermentation to Lactate; Pyruvate Fermentation to Ethanol; Alditol Degradation
Sub-pathways: D-sorbitol degradation II; pyruvate fermentation to (S)-lactate; pyruvate fermentation to ethanol I; pyruvate fermentation to acetate IV; mannitol degradation I; glycolysis II (from fructose 6-phosphate)
Linked pathways: D-sorbitol 6-phosphate -> import by a phosphotransferase system; D-mannitol 1-phosphate -> import by a phosphotransferase system
Expected taxonomic range: Bacillota
Key reactions: pyruvate formate-lyase
